Candidate Homo sapiens genes, from OCR of the figure and alias matching: IGF1, GNE, BAD, BCL2

Caption: Proposed Model: The figure shows that mutation in GNE inhibits sialic acid synthesis that may cause hyposialylation of IGF-1R. IGF-1R gets activated upon IGF-1 ligand binding and transduces the downstream signal to activate AKT that phosphorylate BAD leading to its dissociation from BCL2 which is anti-apoptotic signal to rescue cell cycle arrest and cell happily survives. Simultaneously, ERK may be downregulated in hyposialylated cells to cause dephosphorylation of BAD and its association with BCL2 continues to mediate mitochondrial dysfunction and cell apoptosis. A balance between cell survival and apoptosis pathway will determine the cell fate.
Paper: Role of IGF-1R in ameliorating apoptosis of GNE deficient cells. Reema Singh, et al. Sci Rep. 2018;8:7323. PMC5943343, F7
Pathway figure: Proposed Model: The figure shows that mutation in GNE inhibits sialic acid synthesis that may cause hyposialylation of IGF-1R
